Organism: Pseudomonas putida (strain GB-1)

Sub-pathway: CO(2) and NH(3) from urea (urease route)
Step 1 of 1: Urease subunit gamma, gene ureA (PputGB1_2937), UniProt B0KUZ9, EC 3.5.1.5
  urea + 2 H2O + H(+) = hydrogencarbonate + 2 NH4(+) [RHEA:20557]
  Location: Cytoplasm
  Evidence for the pathway: by sequence model
Step 1 of 1: Urease subunit beta, gene ureB (PputGB1_2936), UniProt B0KUZ8, EC 3.5.1.5
  urea + 2 H2O + H(+) = hydrogencarbonate + 2 NH4(+) [RHEA:20557]
  Location: Cytoplasm
  Evidence for the pathway: by sequence model
Step 1 of 1: Urease subunit alpha, gene ureC (PputGB1_2935), UniProt B0KUZ7, EC 3.5.1.5
  urea + 2 H2O + H(+) = hydrogencarbonate + 2 NH4(+) [RHEA:20557]
  Cofactors: Ni cation
  Location: Cytoplasm
  Evidence for the pathway: by sequence model

Pathway: urea degradation (nitrogen metabolism) in Pseudomonas putida (strain GB-1).
